Simplified overview of flavonol and anthocyanin biosynthesis within the phenylpropanoid pathway and its regulation in grape by characterized MYB genes (flavan-3-ols are not shown in this pathway)
Post-veraison sunlight exposure induces MYB-mediated transcriptional regulation of anthocyanin and flavonol synthesis in berry skins of Vitis vinifera. José Tomás Matus, et al. J Exp Bot. 2009 Mar;60(3):853-867. PMC2652055, Fig. 1

Simplified overview of flavonol and anthocyanin biosynthesis within the phenylpropanoid pathway and its regulation in grape by characterized MYB genes (flavan-3-ols are not shown in this pathway). The repressor MYB4 is shown in red, while all MYB activators are shown in green. Abbreviations: CHS, chalcone synthase; CHI, chalcone isomerase; F3H/F3′H/F3′5′H, flavonoid hydroxylases; DFR, dihydroflavonol-4-reductase; ANS/LDOX, anthocyanidin synthase/leucoanthocyanidin dioxygenase; UFGT, UDP glucose:flavonoid-3-O-glucosyltransferase; FLS, flavonol synthase; and OMT, O-methyltransferase. (This figure is available in colour at JXB online.)

Possible Homo sapiens genes, matched automatically to the figure's text: LYST, FH
